Equation: 5 malonyl-CoA + acetyl-CoA + 3 NADPH + 7 H(+) = 5-methyl-1-naphthoate + 5 CO2 + 3 NADP(+) + 6 CoA + 4 H2O
Left side:
- 5 x malonyl-CoA [malonyl-CoA(5−)]: CHEBI:57384; formula C24H33N7O19P3S, charge -5; SMILES CC(C)(COP(=O)([O-])OP(=O)([O-])OC[C@H]1O[C@@H](n2cnc3c(N)ncnc32)[C@H](O)[C@@H]1OP(=O)([O-])[O-])[C@@H](O)C(=O)NCCC(=O)NCCSC(=O)CC(=O)[O-]
- acetyl-CoA [acetyl-CoA(4−)]: CHEBI:57288; formula C23H34N7O17P3S, charge -4; SMILES CC(=O)SCCNC(=O)CCNC(=O)[C@H](O)C(C)(C)COP(=O)([O-])OP(=O)([O-])OC[C@H]1O[C@@H](n2cnc3c(N)ncnc32)[C@H](O)[C@@H]1OP(=O)([O-])[O-]
- 3 x NADPH [NADPH(4−)]: CHEBI:57783; formula C21H26N7O17P3, charge -4; SMILES NC(=O)C1=CN([C@@H]2O[C@H](COP(=O)([O-])OP(=O)([O-])OC[C@H]3O[C@@H](n4cnc5c(N)ncnc54)[C@H](OP(=O)([O-])[O-])[C@@H]3O)[C@@H](O)[C@H]2O)C=CC1
- 7 x H(+) [hydron]: CHEBI:15378; formula H, charge 1; SMILES [H+]
Right side:
- 5-methyl-1-naphthoate: CHEBI:78251; formula C12H9O2, charge -1; SMILES Cc1cccc2c(C(=O)[O-])cccc12
- 5 x CO2 [carbon dioxide]: CHEBI:16526; formula CO2, charge 0; SMILES O=C=O
- 3 x NADP(+) [NADP(3−)]: CHEBI:58349; formula C21H25N7O17P3, charge -3; SMILES NC(=O)c1ccc[n+]([C@@H]2O[C@H](COP(=O)([O-])OP(=O)([O-])OC[C@H]3O[C@@H](n4cnc5c(N)ncnc54)[C@H](OP(=O)([O-])[O-])[C@@H]3O)[C@@H](O)[C@H]2O)c1
- 6 x CoA [coenzyme A(4−)]: CHEBI:57287; formula C21H32N7O16P3S, charge -4; SMILES CC(C)(COP(=O)([O-])OP(=O)([O-])OC[C@H]1O[C@@H](n2cnc3c(N)ncnc32)[C@H](O)[C@@H]1OP(=O)([O-])[O-])[C@@H](O)C(=O)NCCC(=O)NCCS
- 4 x H2O [water]: CHEBI:15377; formula H2O, charge 0; SMILES O
Reaction SMILES (left to right): CC(C)(COP(=O)([O-])OP(=O)([O-])OC[C@H]1O[C@@H](N2C=NC3=C2N=CN=C3N)[C@H](O)[C@@H]1OP(=O)([O-])[O-])[C@@H](O)C(=O)NCCC(=O)NCCSC(=O)CC(=O)[O-].CC(C)(COP(=O)([O-])OP(=O)([O-])OC[C@H]1O[C@@H](N2C=NC3=C2N=CN=C3N)[C@H](O)[C@@H]1OP(=O)([O-])[O-])[C@@H](O)C(=O)NCCC(=O)NCCSC(=O)CC(=O)[O-].CC(C)(COP(=O)([O-])OP(=O)([O-])OC[C@H]1O[C@@H](N2C=NC3=C2N=CN=C3N)[C@H](O)[C@@H]1OP(=O)([O-])[O-])[C@@H](O)C(=O)NCCC(=O)NCCSC(=O)CC(=O)[O-].CC(C)(COP(=O)([O-])OP(=O)([O-])OC[C@H]1O[C@@H](N2C=NC3=C2N=CN=C3N)[C@H](O)[C@@H]1OP(=O)([O-])[O-])[C@@H](O)C(=O)NCCC(=O)NCCSC(=O)CC(=O)[O-].CC(C)(COP(=O)([O-])OP(=O)([O-])OC[C@H]1O[C@@H](N2C=NC3=C2N=CN=C3N)[C@H](O)[C@@H]1OP(=O)([O-])[O-])[C@@H](O)C(=O)NCCC(=O)NCCSC(=O)CC(=O)[O-].CC(=O)SCCNC(=O)CCNC(=O)[C@H](O)C(C)(C)COP(=O)([O-])OP(=O)([O-])OC[C@H]1O[C@@H](N2C=NC3=C2N=CN=C3N)[C@H](O)[C@@H]1OP(=O)([O-])[O-].NC(=O)C1=CN([C@@H]2O[C@H](COP(=O)([O-])OP(=O)([O-])OC[C@H]3O[C@@H](N4C=NC5=C4N=CN=C5N)[C@H](OP(=O)([O-])[O-])[C@@H]3O)[C@@H](O)[C@H]2O)C=CC1.NC(=O)C1=CN([C@@H]2O[C@H](COP(=O)([O-])OP(=O)([O-])OC[C@H]3O[C@@H](N4C=NC5=C4N=CN=C5N)[C@H](OP(=O)([O-])[O-])[C@@H]3O)[C@@H](O)[C@H]2O)C=CC1.NC(=O)C1=CN([C@@H]2O[C@H](COP(=O)([O-])OP(=O)([O-])OC[C@H]3O[C@@H](N4C=NC5=C4N=CN=C5N)[C@H](OP(=O)([O-])[O-])[C@@H]3O)[C@@H](O)[C@H]2O)C=CC1.[H+].[H+].[H+].[H+].[H+].[H+].[H+]>>CC1=C2C=CC=C(C(=O)[O-])C2=CC=C1.O=C=O.O=C=O.O=C=O.O=C=O.O=C=O.NC(=O)C1=CC=C[N+]([C@@H]2O[C@H](COP(=O)([O-])OP(=O)([O-])OC[C@H]3O[C@@H](N4C=NC5=C4N=CN=C5N)[C@H](OP(=O)([O-])[O-])[C@@H]3O)[C@@H](O)[C@H]2O)=C1.NC(=O)C1=CC=C[N+]([C@@H]2O[C@H](COP(=O)([O-])OP(=O)([O-])OC[C@H]3O[C@@H](N4C=NC5=C4N=CN=C5N)[C@H](OP(=O)([O-])[O-])[C@@H]3O)[C@@H](O)[C@H]2O)=C1.NC(=O)C1=CC=C[N+]([C@@H]2O[C@H](COP(=O)([O-])OP(=O)([O-])OC[C@H]3O[C@@H](N4C=NC5=C4N=CN=C5N)[C@H](OP(=O)([O-])[O-])[C@@H]3O)[C@@H](O)[C@H]2O)=C1.CC(C)(COP(=O)([O-])OP(=O)([O-])OC[C@H]1O[C@@H](N2C=NC3=C2N=CN=C3N)[C@H](O)[C@@H]1OP(=O)([O-])[O-])[C@@H](O)C(=O)NCCC(=O)NCCS.CC(C)(COP(=O)([O-])OP(=O)([O-])OC[C@H]1O[C@@H](N2C=NC3=C2N=CN=C3N)[C@H](O)[C@@H]1OP(=O)([O-])[O-])[C@@H](O)C(=O)NCCC(=O)NCCS.CC(C)(COP(=O)([O-])OP(=O)([O-])OC[C@H]1O[C@@H](N2C=NC3=C2N=CN=C3N)[C@H](O)[C@@H]1OP(=O)([O-])[O-])[C@@H](O)C(=O)NCCC(=O)NCCS.CC(C)(COP(=O)([O-])OP(=O)([O-])OC[C@H]1O[C@@H](N2C=NC3=C2N=CN=C3N)[C@H](O)[C@@H]1OP(=O)([O-])[O-])[C@@H](O)C(=O)NCCC(=O)NCCS.CC(C)(COP(=O)([O-])OP(=O)([O-])OC[C@H]1O[C@@H](N2C=NC3=C2N=CN=C3N)[C@H](O)[C@@H]1OP(=O)([O-])[O-])[C@@H](O)C(=O)NCCC(=O)NCCS.CC(C)(COP(=O)([O-])OP(=O)([O-])OC[C@H]1O[C@@H](N2C=NC3=C2N=CN=C3N)[C@H](O)[C@@H]1OP(=O)([O-])[O-])[C@@H](O)C(=O)NCCC(=O)NCCS.[H]O[H].[H]O[H].[H]O[H].[H]O[H]
Status: approved, chemically balanced.

Enzymes curated in Swiss-Prot (1 proteins, 1 organisms):
- Streptomyces sahachiroi: aziB (B4XYB8; experimental; PMID:18635006)

Literature: PMID:18635006

Enzyme classification: EC 2.3.1.236, 5-methylnaphthoic acid synthase
Cross-references: MetaCyc RXN-15688
Rhea entry RHEA:42836.
